One subsystem of OptFlux repository model iCyc792, a genome-scale metabolic model of an organism that the file does not name: 13 reactions and 13 genes.
The model file names no subsystems; reactions are grouped by the subsystem or pathway that their identifiers have in BiGG, VMH, KEGG or MetaCyc, so a group may be only a fragment of its pathway.

- H2O + S-Adenosyl-homocysteine → Homocysteine + Adenosine in the cytosol. S-Adenosyl-L-homocysteine hydrolase (EC 3.3.1.1), encoded by PCC7424_4381.
- Homocysteine + 5-Methyltetrahydrofolate → H+ + L-Methionine + Tetrahydrofolate in the cytosol. 5-Methyltetrahydrofolate:L-homocysteine S-methyltransferase (EC 2.1.1.13), encoded by PCC7424_3230.
- H2O + ATP + L-Methionine → PPi + Phosphate + S-Adenosyl-L-methionine in the cytosol. ATP:L-methione S-adenosyltransferase (EC 2.5.1.6), encoded by PCC7424_3478.
- H2O + N-Formyl-L-methionine → L-Methionine + Formate in the cytosol. N-Formyl-L-methionine amidohydrolase (EC 3.5.1.31), encoded by PCC7424_2066.
- Acetyl-CoA + L-Homoserine ⇌ CoA + O-Acetyl-L-homoserine in the cytosol. Acetyl-CoA:L-homoserine O-acetyltransferase (EC 2.3.1.31), encoded by PCC7424_4711.
- H2S + O-Acetyl-L-homoserine → H+ + Acetate + Homocysteine in the cytosol. O-Acetyl-L-homoserine acetate-lyase (adding methanethiol) (EC 2.5.1.47), encoded by PCC7424_1502 or PCC7424_4638.
- Acetyl-CoA + L-Serine ⇌ CoA + O-Acetyl-L-serine in the cytosol. serine O-acetyltransferase (EC 2.3.1.30), encoded by PCC7424_3701 or PCC7424_2125.
- H2S + O-Acetyl-L-serine → H+ + Acetate + L-Cysteine in the cytosol. O3-Acetyl-L-serine acetate-lyase (adding hydrogen sulfide) (EC 2.5.1.47), encoded by PCC7424_1502 or PCC7424_4638.
- Putrescine + S-Adenosylmethioninamine → H+ + 5-Methylthioadenosine + Spermidine in the cytosol. S-Adenosylmethioninamine:putrescine 3-aminopropyltransferase (EC 2.5.1.16), encoded by PCC7424_4961.
- Phosphate + 5-Methylthioadenosine → Adenine + methylthioribose-1-phosphate in the cytosol. 5'-Methylthioadenosine:orthophosphate (EC 2.4.2.28), encoded by PCC7424_2582.
- methylthioribose-1-phosphate ⇌ methylthioribulose-1-phosphate in the cytosol. 5-Methylthio-5-deoxy-D-ribose-1-phosphate ketol-isomerase (EC 5.3.1.23), encoded by PCC7424_4687.
- methylthioribulose-1-phosphate → H2O + 2,3-diketo5-methylthio-1-phosphopentane in the cytosol. S-Methyl-5-thio-D-ribulose-1-phosphate hydro-lyase (EC 4.2.1.109), encoded by PCC7424_0307.
- Spermidine + S-Adenosylmethioninamine → H+ + 5-Methylthioadenosine + Spermine in the cytosol. S-Adenosylmethioninamine:putrescine 3-aminopropyltransferase (EC 2.5.1.16), encoded by PCC7424_4961.

Genes: PCC7424_3478, PCC7424_4381, PCC7424_2066, PCC7424_3230, PCC7424_1502, PCC7424_4638, PCC7424_2582, PCC7424_4711, PCC7424_3701, PCC7424_2125, PCC7424_0307, PCC7424_4961, PCC7424_4687

Subsystem: Cysteine and methionine metabolism